Curated chemical-gene interactions, Comparative Toxicogenomics Database (part 37 of 110)
Organism: Homo sapiens

- [NOG protein co-treated with Phenylmercuric Acetate co-treated with the compound co-treated with 4-(5-benzo(1,3)dioxol-5-yl-4-pyridin-2-yl-1H-imidazol-2-yl)benzamide] results in increased expression of GATA6 mRNA (PMID 27188386)
- [NOG protein co-treated with Valproic Acid co-treated with the compound co-treated with 4-(5-benzo(1,3)dioxol-5-yl-4-pyridin-2-yl-1H-imidazol-2-yl)benzamide] results in increased expression of GATA6 mRNA (PMID 27188386)
- [NOG protein co-treated with methylmercuric chloride co-treated with the compound co-treated with 4-(5-benzo(1,3)dioxol-5-yl-4-pyridin-2-yl-1H-imidazol-2-yl)benzamide] results in increased expression of GATAD2A mRNA (PMID 27188386)
- [NOG protein co-treated with Phenylmercuric Acetate co-treated with the compound co-treated with 4-(5-benzo(1,3)dioxol-5-yl-4-pyridin-2-yl-1H-imidazol-2-yl)benzamide] results in decreased expression of GATAD2B mRNA (PMID 27188386)
- [NOG protein co-treated with trichostatin A co-treated with the compound co-treated with 4-(5-benzo(1,3)dioxol-5-yl-4-pyridin-2-yl-1H-imidazol-2-yl)benzamide] results in decreased expression of GATAD2B mRNA (PMID 27188386)
- [NOG protein co-treated with Valproic Acid co-treated with the compound co-treated with 4-(5-benzo(1,3)dioxol-5-yl-4-pyridin-2-yl-1H-imidazol-2-yl)benzamide] results in decreased expression of GATAD2B mRNA (PMID 27188386)
- [NOG protein co-treated with Phenylmercuric Acetate co-treated with the compound co-treated with 4-(5-benzo(1,3)dioxol-5-yl-4-pyridin-2-yl-1H-imidazol-2-yl)benzamide] results in decreased expression of GATM mRNA (PMID 27188386)
- [NOG protein co-treated with trichostatin A co-treated with the compound co-treated with 4-(5-benzo(1,3)dioxol-5-yl-4-pyridin-2-yl-1H-imidazol-2-yl)benzamide] results in decreased expression of GATM mRNA (PMID 27188386)
- [NOG protein co-treated with Phenylmercuric Acetate co-treated with the compound co-treated with 4-(5-benzo(1,3)dioxol-5-yl-4-pyridin-2-yl-1H-imidazol-2-yl)benzamide] results in increased expression of GBA1LP mRNA (PMID 27188386)
- [NOG protein co-treated with Phenylmercuric Acetate co-treated with the compound co-treated with 4-(5-benzo(1,3)dioxol-5-yl-4-pyridin-2-yl-1H-imidazol-2-yl)benzamide] results in increased expression of GBE1 mRNA (PMID 27188386)
- [NOG protein co-treated with entinostat co-treated with the compound co-treated with 4-(5-benzo(1,3)dioxol-5-yl-4-pyridin-2-yl-1H-imidazol-2-yl)benzamide] results in increased expression of GBX2 mRNA (PMID 27188386)
- [NOG protein co-treated with Panobinostat co-treated with the compound co-treated with 4-(5-benzo(1,3)dioxol-5-yl-4-pyridin-2-yl-1H-imidazol-2-yl)benzamide] results in increased expression of GBX2 mRNA (PMID 27188386)
- [NOG protein co-treated with Valproic Acid co-treated with the compound co-treated with 4-(5-benzo(1,3)dioxol-5-yl-4-pyridin-2-yl-1H-imidazol-2-yl)benzamide] results in increased expression of GBX2 mRNA (PMID 27188386)
- [NOG protein co-treated with Phenylmercuric Acetate co-treated with the compound co-treated with 4-(5-benzo(1,3)dioxol-5-yl-4-pyridin-2-yl-1H-imidazol-2-yl)benzamide] results in increased expression of GCC2 mRNA (PMID 27188386)
- [NOG protein co-treated with Valproic Acid co-treated with the compound co-treated with 4-(5-benzo(1,3)dioxol-5-yl-4-pyridin-2-yl-1H-imidazol-2-yl)benzamide] results in increased expression of GCH1 mRNA (PMID 27188386)
- [NOG protein co-treated with entinostat co-treated with the compound co-treated with 4-(5-benzo(1,3)dioxol-5-yl-4-pyridin-2-yl-1H-imidazol-2-yl)benzamide] results in increased expression of GCHFR mRNA (PMID 27188386)
- [NOG protein co-treated with Panobinostat co-treated with the compound co-treated with 4-(5-benzo(1,3)dioxol-5-yl-4-pyridin-2-yl-1H-imidazol-2-yl)benzamide] results in increased expression of GCHFR mRNA (PMID 27188386)
- [NOG protein co-treated with Phenylmercuric Acetate co-treated with the compound co-treated with 4-(5-benzo(1,3)dioxol-5-yl-4-pyridin-2-yl-1H-imidazol-2-yl)benzamide] results in increased expression of GCHFR mRNA (PMID 27188386)
- [NOG protein co-treated with Valproic Acid co-treated with the compound co-treated with 4-(5-benzo(1,3)dioxol-5-yl-4-pyridin-2-yl-1H-imidazol-2-yl)benzamide] results in increased expression of GCHFR mRNA (PMID 27188386)
- the compound inhibits the reaction [[3-methylquercetin results in increased activity of NFE2L2 protein] which results in increased expression of GCLC protein] (PMID 24211276)
- [NOG protein co-treated with mercuric bromide co-treated with the compound co-treated with 4-(5-benzo(1,3)dioxol-5-yl-4-pyridin-2-yl-1H-imidazol-2-yl)benzamide] results in increased expression of GCLC mRNA (PMID 27188386)
- [NOG protein co-treated with p-Chloromercuribenzoic Acid co-treated with the compound co-treated with 4-(5-benzo(1,3)dioxol-5-yl-4-pyridin-2-yl-1H-imidazol-2-yl)benzamide] results in increased expression of GCLC mRNA (PMID 27188386)
- [NOG protein co-treated with Phenylmercuric Acetate co-treated with the compound co-treated with 4-(5-benzo(1,3)dioxol-5-yl-4-pyridin-2-yl-1H-imidazol-2-yl)benzamide] results in increased expression of GCLC mRNA (PMID 27188386)
- [NOG protein co-treated with entinostat co-treated with the compound co-treated with 4-(5-benzo(1,3)dioxol-5-yl-4-pyridin-2-yl-1H-imidazol-2-yl)benzamide] results in increased expression of GCLM mRNA (PMID 27188386)
- [NOG protein co-treated with mercuric bromide co-treated with the compound co-treated with 4-(5-benzo(1,3)dioxol-5-yl-4-pyridin-2-yl-1H-imidazol-2-yl)benzamide] results in increased expression of GCLM mRNA (PMID 27188386)
- [NOG protein co-treated with Mercuric Chloride co-treated with the compound co-treated with 4-(5-benzo(1,3)dioxol-5-yl-4-pyridin-2-yl-1H-imidazol-2-yl)benzamide] results in increased expression of GCLM mRNA (PMID 27188386)
- [NOG protein co-treated with methylmercuric chloride co-treated with the compound co-treated with 4-(5-benzo(1,3)dioxol-5-yl-4-pyridin-2-yl-1H-imidazol-2-yl)benzamide] results in increased expression of GCLM mRNA (PMID 27188386)
- [NOG protein co-treated with p-Chloromercuribenzoic Acid co-treated with the compound co-treated with 4-(5-benzo(1,3)dioxol-5-yl-4-pyridin-2-yl-1H-imidazol-2-yl)benzamide] results in increased expression of GCLM mRNA (PMID 27188386)
- [NOG protein co-treated with Phenylmercuric Acetate co-treated with the compound co-treated with 4-(5-benzo(1,3)dioxol-5-yl-4-pyridin-2-yl-1H-imidazol-2-yl)benzamide] results in increased expression of GCLM mRNA (PMID 27188386)
- [NOG protein co-treated with Valproic Acid co-treated with the compound co-treated with 4-(5-benzo(1,3)dioxol-5-yl-4-pyridin-2-yl-1H-imidazol-2-yl)benzamide] results in increased expression of GCLM mRNA (PMID 27188386)
- [NOG protein co-treated with mercuric bromide co-treated with the compound co-treated with 4-(5-benzo(1,3)dioxol-5-yl-4-pyridin-2-yl-1H-imidazol-2-yl)benzamide] results in increased expression of GCNA mRNA (PMID 27188386)
- [NOG protein co-treated with mercuric bromide co-treated with the compound co-treated with 4-(5-benzo(1,3)dioxol-5-yl-4-pyridin-2-yl-1H-imidazol-2-yl)benzamide] results in decreased expression of GCNT1 mRNA (PMID 27188386)
- [NOG protein co-treated with p-Chloromercuribenzoic Acid co-treated with the compound co-treated with 4-(5-benzo(1,3)dioxol-5-yl-4-pyridin-2-yl-1H-imidazol-2-yl)benzamide] results in decreased expression of GCNT1 mRNA (PMID 27188386)
- [NOG protein co-treated with Phenylmercuric Acetate co-treated with the compound co-treated with 4-(5-benzo(1,3)dioxol-5-yl-4-pyridin-2-yl-1H-imidazol-2-yl)benzamide] results in decreased expression of GCNT1 mRNA (PMID 27188386)
- [NOG protein co-treated with trichostatin A co-treated with the compound co-treated with 4-(5-benzo(1,3)dioxol-5-yl-4-pyridin-2-yl-1H-imidazol-2-yl)benzamide] results in decreased expression of GCNT1 mRNA (PMID 27188386)
- [NOG protein co-treated with Valproic Acid co-treated with the compound co-treated with 4-(5-benzo(1,3)dioxol-5-yl-4-pyridin-2-yl-1H-imidazol-2-yl)benzamide] results in decreased expression of GCNT1 mRNA (PMID 27188386)
- [NOG protein co-treated with Vorinostat co-treated with the compound co-treated with 4-(5-benzo(1,3)dioxol-5-yl-4-pyridin-2-yl-1H-imidazol-2-yl)benzamide] results in decreased expression of GCNT1 mRNA (PMID 27188386)
- [NOG protein co-treated with Vorinostat co-treated with the compound co-treated with 4-(5-benzo(1,3)dioxol-5-yl-4-pyridin-2-yl-1H-imidazol-2-yl)benzamide] results in decreased expression of GCNT2 mRNA (PMID 27188386)
- [NOG protein co-treated with entinostat co-treated with the compound co-treated with 4-(5-benzo(1,3)dioxol-5-yl-4-pyridin-2-yl-1H-imidazol-2-yl)benzamide] results in increased expression of GCOM1 mRNA (PMID 27188386)
- [NOG protein co-treated with Valproic Acid co-treated with the compound co-treated with 4-(5-benzo(1,3)dioxol-5-yl-4-pyridin-2-yl-1H-imidazol-2-yl)benzamide] results in increased expression of GCOM1 mRNA (PMID 27188386)
- [NOG protein co-treated with Valproic Acid co-treated with the compound co-treated with 4-(5-benzo(1,3)dioxol-5-yl-4-pyridin-2-yl-1H-imidazol-2-yl)benzamide] results in increased expression of GDAP1 mRNA (PMID 27188386)
- [NOG protein co-treated with belinostat co-treated with the compound co-treated with 4-(5-benzo(1,3)dioxol-5-yl-4-pyridin-2-yl-1H-imidazol-2-yl)benzamide] results in increased expression of GDAP1L1 mRNA (PMID 27188386)
- [NOG protein co-treated with entinostat co-treated with the compound co-treated with 4-(5-benzo(1,3)dioxol-5-yl-4-pyridin-2-yl-1H-imidazol-2-yl)benzamide] results in increased expression of GDAP1L1 mRNA (PMID 27188386)
- [NOG protein co-treated with mercuric bromide co-treated with the compound co-treated with 4-(5-benzo(1,3)dioxol-5-yl-4-pyridin-2-yl-1H-imidazol-2-yl)benzamide] results in decreased expression of GDAP1L1 mRNA (PMID 27188386)
- [NOG protein co-treated with Phenylmercuric Acetate co-treated with the compound co-treated with 4-(5-benzo(1,3)dioxol-5-yl-4-pyridin-2-yl-1H-imidazol-2-yl)benzamide] results in decreased expression of GDAP1L1 mRNA (PMID 27188386)
- [NOG protein co-treated with Panobinostat co-treated with the compound co-treated with 4-(5-benzo(1,3)dioxol-5-yl-4-pyridin-2-yl-1H-imidazol-2-yl)benzamide] results in increased expression of GDF10 mRNA (PMID 27188386)
- [NOG protein co-treated with Phenylmercuric Acetate co-treated with the compound co-treated with 4-(5-benzo(1,3)dioxol-5-yl-4-pyridin-2-yl-1H-imidazol-2-yl)benzamide] results in increased expression of GDF10 mRNA (PMID 27188386)
- [NOG protein co-treated with Valproic Acid co-treated with the compound co-treated with 4-(5-benzo(1,3)dioxol-5-yl-4-pyridin-2-yl-1H-imidazol-2-yl)benzamide] results in increased expression of GDF10 mRNA (PMID 27188386)
- [NOG protein co-treated with entinostat co-treated with the compound co-treated with 4-(5-benzo(1,3)dioxol-5-yl-4-pyridin-2-yl-1H-imidazol-2-yl)benzamide] results in increased expression of GDF15 mRNA (PMID 27188386)
- [NOG protein co-treated with mercuric bromide co-treated with the compound co-treated with 4-(5-benzo(1,3)dioxol-5-yl-4-pyridin-2-yl-1H-imidazol-2-yl)benzamide] results in increased expression of GDF15 mRNA (PMID 27188386)
- [NOG protein co-treated with p-Chloromercuribenzoic Acid co-treated with the compound co-treated with 4-(5-benzo(1,3)dioxol-5-yl-4-pyridin-2-yl-1H-imidazol-2-yl)benzamide] results in increased expression of GDF15 mRNA (PMID 27188386)
- the compound inhibits the reaction [GDF2 protein results in increased phosphorylation of SMAD1 protein] (PMID 23936038)
- the compound inhibits the reaction [GDF2 protein results in increased phosphorylation of SMAD5 protein] (PMID 23936038)
- the compound inhibits the reaction [GDF2 protein results in increased phosphorylation of SMAD9 protein] (PMID 23936038)
- [NOG protein co-treated with Phenylmercuric Acetate co-treated with the compound co-treated with 4-(5-benzo(1,3)dioxol-5-yl-4-pyridin-2-yl-1H-imidazol-2-yl)benzamide] results in increased expression of GDNF mRNA (PMID 27188386)
- [NOG protein co-treated with trichostatin A co-treated with the compound co-treated with 4-(5-benzo(1,3)dioxol-5-yl-4-pyridin-2-yl-1H-imidazol-2-yl)benzamide] results in decreased expression of GDPD1 mRNA (PMID 27188386)
- [NOG protein co-treated with entinostat co-treated with the compound co-treated with 4-(5-benzo(1,3)dioxol-5-yl-4-pyridin-2-yl-1H-imidazol-2-yl)benzamide] results in increased expression of GDPD2 mRNA (PMID 27188386)
- [NOG protein co-treated with Phenylmercuric Acetate co-treated with the compound co-treated with 4-(5-benzo(1,3)dioxol-5-yl-4-pyridin-2-yl-1H-imidazol-2-yl)benzamide] results in decreased expression of GEM mRNA (PMID 27188386)
- [NOG protein co-treated with p-Chloromercuribenzoic Acid co-treated with the compound co-treated with 4-(5-benzo(1,3)dioxol-5-yl-4-pyridin-2-yl-1H-imidazol-2-yl)benzamide] results in decreased expression of GEMIN8 mRNA (PMID 27188386)
- [NOG protein co-treated with Phenylmercuric Acetate co-treated with the compound co-treated with 4-(5-benzo(1,3)dioxol-5-yl-4-pyridin-2-yl-1H-imidazol-2-yl)benzamide] results in decreased expression of GEMIN8 mRNA (PMID 27188386)
- [NOG protein co-treated with Valproic Acid co-treated with the compound co-treated with 4-(5-benzo(1,3)dioxol-5-yl-4-pyridin-2-yl-1H-imidazol-2-yl)benzamide] results in increased expression of GFOD1 mRNA (PMID 27188386)
- [NOG protein co-treated with Valproic Acid co-treated with the compound co-treated with 4-(5-benzo(1,3)dioxol-5-yl-4-pyridin-2-yl-1H-imidazol-2-yl)benzamide] results in decreased expression of GFOD3P mRNA (PMID 27188386)
- [NOG protein co-treated with Phenylmercuric Acetate co-treated with the compound co-treated with 4-(5-benzo(1,3)dioxol-5-yl-4-pyridin-2-yl-1H-imidazol-2-yl)benzamide] results in increased expression of GFPT1 mRNA (PMID 27188386)
- [NOG protein co-treated with entinostat co-treated with the compound co-treated with 4-(5-benzo(1,3)dioxol-5-yl-4-pyridin-2-yl-1H-imidazol-2-yl)benzamide] results in increased expression of GFPT2 mRNA (PMID 27188386)
- [NOG protein co-treated with Phenylmercuric Acetate co-treated with the compound co-treated with 4-(5-benzo(1,3)dioxol-5-yl-4-pyridin-2-yl-1H-imidazol-2-yl)benzamide] results in increased expression of GFPT2 mRNA (PMID 27188386)
- [NOG protein co-treated with belinostat co-treated with the compound co-treated with 4-(5-benzo(1,3)dioxol-5-yl-4-pyridin-2-yl-1H-imidazol-2-yl)benzamide] results in decreased expression of GFRA1 mRNA (PMID 27188386)
- [NOG protein co-treated with entinostat co-treated with the compound co-treated with 4-(5-benzo(1,3)dioxol-5-yl-4-pyridin-2-yl-1H-imidazol-2-yl)benzamide] results in decreased expression of GFRA1 mRNA (PMID 27188386)
- [NOG protein co-treated with p-Chloromercuribenzoic Acid co-treated with the compound co-treated with 4-(5-benzo(1,3)dioxol-5-yl-4-pyridin-2-yl-1H-imidazol-2-yl)benzamide] results in decreased expression of GFRA1 mRNA (PMID 27188386)
- [NOG protein co-treated with Phenylmercuric Acetate co-treated with the compound co-treated with 4-(5-benzo(1,3)dioxol-5-yl-4-pyridin-2-yl-1H-imidazol-2-yl)benzamide] results in decreased expression of GFRA1 mRNA (PMID 27188386)
- [NOG protein co-treated with trichostatin A co-treated with the compound co-treated with 4-(5-benzo(1,3)dioxol-5-yl-4-pyridin-2-yl-1H-imidazol-2-yl)benzamide] results in increased expression of GFRA1 mRNA (PMID 27188386)
- [NOG protein co-treated with Valproic Acid co-treated with the compound co-treated with 4-(5-benzo(1,3)dioxol-5-yl-4-pyridin-2-yl-1H-imidazol-2-yl)benzamide] results in increased expression of GFRA1 mRNA (PMID 27188386)
- [NOG protein co-treated with Vorinostat co-treated with the compound co-treated with 4-(5-benzo(1,3)dioxol-5-yl-4-pyridin-2-yl-1H-imidazol-2-yl)benzamide] results in increased expression of GFRA1 mRNA (PMID 27188386)
- [NOG protein co-treated with Phenylmercuric Acetate co-treated with the compound co-treated with 4-(5-benzo(1,3)dioxol-5-yl-4-pyridin-2-yl-1H-imidazol-2-yl)benzamide] results in decreased expression of GFRA2 mRNA (PMID 27188386)
- [NOG protein co-treated with Valproic Acid co-treated with the compound co-treated with 4-(5-benzo(1,3)dioxol-5-yl-4-pyridin-2-yl-1H-imidazol-2-yl)benzamide] results in increased expression of GFRA2 mRNA (PMID 27188386)
- [NOG protein co-treated with trichostatin A co-treated with the compound co-treated with 4-(5-benzo(1,3)dioxol-5-yl-4-pyridin-2-yl-1H-imidazol-2-yl)benzamide] results in increased expression of GFRA3 mRNA (PMID 27188386)
- [NOG protein co-treated with Valproic Acid co-treated with the compound co-treated with 4-(5-benzo(1,3)dioxol-5-yl-4-pyridin-2-yl-1H-imidazol-2-yl)benzamide] results in increased expression of GFRA3 mRNA (PMID 27188386)
- [NOG protein co-treated with Valproic Acid co-treated with the compound co-treated with 4-(5-benzo(1,3)dioxol-5-yl-4-pyridin-2-yl-1H-imidazol-2-yl)benzamide] results in increased expression of GFUS mRNA (PMID 27188386)
- [NOG protein co-treated with trichostatin A co-treated with the compound co-treated with 4-(5-benzo(1,3)dioxol-5-yl-4-pyridin-2-yl-1H-imidazol-2-yl)benzamide] results in decreased expression of GGA2 mRNA (PMID 27188386)
- [NOG protein co-treated with Valproic Acid co-treated with the compound co-treated with 4-(5-benzo(1,3)dioxol-5-yl-4-pyridin-2-yl-1H-imidazol-2-yl)benzamide] results in decreased expression of GGA2 mRNA (PMID 27188386)
- [NOG protein co-treated with Phenylmercuric Acetate co-treated with the compound co-treated with 4-(5-benzo(1,3)dioxol-5-yl-4-pyridin-2-yl-1H-imidazol-2-yl)benzamide] results in increased expression of GGCX mRNA (PMID 27188386)
- [NOG protein co-treated with entinostat co-treated with the compound co-treated with 4-(5-benzo(1,3)dioxol-5-yl-4-pyridin-2-yl-1H-imidazol-2-yl)benzamide] results in increased expression of GGT1 mRNA (PMID 27188386)
- [NOG protein co-treated with Valproic Acid co-treated with the compound co-treated with 4-(5-benzo(1,3)dioxol-5-yl-4-pyridin-2-yl-1H-imidazol-2-yl)benzamide] results in increased expression of GGTA1 mRNA (PMID 27188386)
- [NOG protein co-treated with Valproic Acid co-treated with the compound co-treated with 4-(5-benzo(1,3)dioxol-5-yl-4-pyridin-2-yl-1H-imidazol-2-yl)benzamide] results in increased expression of GHET1 mRNA (PMID 27188386)
- [NOG protein co-treated with Phenylmercuric Acetate co-treated with the compound co-treated with 4-(5-benzo(1,3)dioxol-5-yl-4-pyridin-2-yl-1H-imidazol-2-yl)benzamide] results in increased expression of GHR mRNA (PMID 27188386)
- [NOG protein co-treated with Valproic Acid co-treated with the compound co-treated with 4-(5-benzo(1,3)dioxol-5-yl-4-pyridin-2-yl-1H-imidazol-2-yl)benzamide] results in increased expression of GHR mRNA (PMID 27188386)
- [NOG protein co-treated with trichostatin A co-treated with the compound co-treated with 4-(5-benzo(1,3)dioxol-5-yl-4-pyridin-2-yl-1H-imidazol-2-yl)benzamide] results in decreased expression of GHRH mRNA (PMID 27188386)
- [NOG protein co-treated with Vorinostat co-treated with the compound co-treated with 4-(5-benzo(1,3)dioxol-5-yl-4-pyridin-2-yl-1H-imidazol-2-yl)benzamide] results in decreased expression of GHRH mRNA (PMID 27188386)
- [NOG protein co-treated with Phenylmercuric Acetate co-treated with the compound co-treated with 4-(5-benzo(1,3)dioxol-5-yl-4-pyridin-2-yl-1H-imidazol-2-yl)benzamide] results in decreased expression of GINS3 mRNA (PMID 27188386)
- [NOG protein co-treated with p-Chloromercuribenzoic Acid co-treated with the compound co-treated with 4-(5-benzo(1,3)dioxol-5-yl-4-pyridin-2-yl-1H-imidazol-2-yl)benzamide] results in increased expression of GINS4 mRNA (PMID 27188386)
- [NOG protein co-treated with Phenylmercuric Acetate co-treated with the compound co-treated with 4-(5-benzo(1,3)dioxol-5-yl-4-pyridin-2-yl-1H-imidazol-2-yl)benzamide] results in decreased expression of GIT2 mRNA (PMID 27188386)
- [NOG protein co-treated with Valproic Acid co-treated with the compound co-treated with 4-(5-benzo(1,3)dioxol-5-yl-4-pyridin-2-yl-1H-imidazol-2-yl)benzamide] results in decreased expression of GIT2 mRNA (PMID 27188386)
- the compound inhibits the reaction [Dibutyl Phthalate results in increased expression of GJA1 mRNA] (PMID 37356649)
- the compound inhibits the reaction [Dibutyl Phthalate results in increased expression of GJA1 protein] (PMID 37356649)
- [NOG protein co-treated with entinostat co-treated with the compound co-treated with 4-(5-benzo(1,3)dioxol-5-yl-4-pyridin-2-yl-1H-imidazol-2-yl)benzamide] results in increased expression of GJA3 mRNA (PMID 27188386)
- [NOG protein co-treated with Panobinostat co-treated with the compound co-treated with 4-(5-benzo(1,3)dioxol-5-yl-4-pyridin-2-yl-1H-imidazol-2-yl)benzamide] results in increased expression of GJA3 mRNA (PMID 27188386)
- [NOG protein co-treated with trichostatin A co-treated with the compound co-treated with 4-(5-benzo(1,3)dioxol-5-yl-4-pyridin-2-yl-1H-imidazol-2-yl)benzamide] results in increased expression of GJA3 mRNA (PMID 27188386)
- [NOG protein co-treated with Valproic Acid co-treated with the compound co-treated with 4-(5-benzo(1,3)dioxol-5-yl-4-pyridin-2-yl-1H-imidazol-2-yl)benzamide] results in increased expression of GJA3 mRNA (PMID 27188386)
- [NOG protein co-treated with mercuric bromide co-treated with the compound co-treated with 4-(5-benzo(1,3)dioxol-5-yl-4-pyridin-2-yl-1H-imidazol-2-yl)benzamide] results in increased expression of GJB2 mRNA (PMID 27188386)
- [NOG protein co-treated with Panobinostat co-treated with the compound co-treated with 4-(5-benzo(1,3)dioxol-5-yl-4-pyridin-2-yl-1H-imidazol-2-yl)benzamide] results in increased expression of GJB2 mRNA (PMID 27188386)
- [NOG protein co-treated with Phenylmercuric Acetate co-treated with the compound co-treated with 4-(5-benzo(1,3)dioxol-5-yl-4-pyridin-2-yl-1H-imidazol-2-yl)benzamide] results in increased expression of GJB2 mRNA (PMID 27188386)
- [NOG protein co-treated with Valproic Acid co-treated with the compound co-treated with 4-(5-benzo(1,3)dioxol-5-yl-4-pyridin-2-yl-1H-imidazol-2-yl)benzamide] results in increased expression of GJB2 mRNA (PMID 27188386)
- [NOG protein co-treated with Phenylmercuric Acetate co-treated with the compound co-treated with 4-(5-benzo(1,3)dioxol-5-yl-4-pyridin-2-yl-1H-imidazol-2-yl)benzamide] results in decreased expression of GJC1 mRNA (PMID 27188386)
- [NOG protein co-treated with Valproic Acid co-treated with the compound co-treated with 4-(5-benzo(1,3)dioxol-5-yl-4-pyridin-2-yl-1H-imidazol-2-yl)benzamide] results in decreased expression of GJC1 mRNA (PMID 27188386)
- [NOG protein co-treated with Valproic Acid co-treated with the compound co-treated with 4-(5-benzo(1,3)dioxol-5-yl-4-pyridin-2-yl-1H-imidazol-2-yl)benzamide] results in increased expression of GK mRNA (PMID 27188386)
- [NOG protein co-treated with trichostatin A co-treated with the compound co-treated with 4-(5-benzo(1,3)dioxol-5-yl-4-pyridin-2-yl-1H-imidazol-2-yl)benzamide] results in decreased expression of GK5 mRNA (PMID 27188386)
- [NOG protein co-treated with Valproic Acid co-treated with the compound co-treated with 4-(5-benzo(1,3)dioxol-5-yl-4-pyridin-2-yl-1H-imidazol-2-yl)benzamide] results in decreased expression of GK5 mRNA (PMID 27188386)
- [NOG protein co-treated with entinostat co-treated with the compound co-treated with 4-(5-benzo(1,3)dioxol-5-yl-4-pyridin-2-yl-1H-imidazol-2-yl)benzamide] results in decreased expression of GKAP1 mRNA (PMID 27188386)
- [NOG protein co-treated with Panobinostat co-treated with the compound co-treated with 4-(5-benzo(1,3)dioxol-5-yl-4-pyridin-2-yl-1H-imidazol-2-yl)benzamide] results in decreased expression of GKAP1 mRNA (PMID 27188386)
- [NOG protein co-treated with Phenylmercuric Acetate co-treated with the compound co-treated with 4-(5-benzo(1,3)dioxol-5-yl-4-pyridin-2-yl-1H-imidazol-2-yl)benzamide] results in decreased expression of GKAP1 mRNA (PMID 27188386)
- [NOG protein co-treated with trichostatin A co-treated with the compound co-treated with 4-(5-benzo(1,3)dioxol-5-yl-4-pyridin-2-yl-1H-imidazol-2-yl)benzamide] results in decreased expression of GKAP1 mRNA (PMID 27188386)
- [NOG protein co-treated with Valproic Acid co-treated with the compound co-treated with 4-(5-benzo(1,3)dioxol-5-yl-4-pyridin-2-yl-1H-imidazol-2-yl)benzamide] results in decreased expression of GKAP1 mRNA (PMID 27188386)
- [NOG protein co-treated with Phenylmercuric Acetate co-treated with the compound co-treated with 4-(5-benzo(1,3)dioxol-5-yl-4-pyridin-2-yl-1H-imidazol-2-yl)benzamide] results in increased expression of GLA mRNA (PMID 27188386)
- [NOG protein co-treated with belinostat co-treated with the compound co-treated with 4-(5-benzo(1,3)dioxol-5-yl-4-pyridin-2-yl-1H-imidazol-2-yl)benzamide] results in increased expression of GLB1L3 mRNA (PMID 27188386)
- [NOG protein co-treated with entinostat co-treated with the compound co-treated with 4-(5-benzo(1,3)dioxol-5-yl-4-pyridin-2-yl-1H-imidazol-2-yl)benzamide] results in increased expression of GLB1L3 mRNA (PMID 27188386)
- [NOG protein co-treated with Valproic Acid co-treated with the compound co-treated with 4-(5-benzo(1,3)dioxol-5-yl-4-pyridin-2-yl-1H-imidazol-2-yl)benzamide] results in increased expression of GLB1L3 mRNA (PMID 27188386)
- [NOG protein co-treated with entinostat co-treated with the compound co-treated with 4-(5-benzo(1,3)dioxol-5-yl-4-pyridin-2-yl-1H-imidazol-2-yl)benzamide] results in decreased expression of GLCCI1 mRNA (PMID 27188386)
- [NOG protein co-treated with Panobinostat co-treated with the compound co-treated with 4-(5-benzo(1,3)dioxol-5-yl-4-pyridin-2-yl-1H-imidazol-2-yl)benzamide] results in decreased expression of GLCCI1 mRNA (PMID 27188386)
- [NOG protein co-treated with Phenylmercuric Acetate co-treated with the compound co-treated with 4-(5-benzo(1,3)dioxol-5-yl-4-pyridin-2-yl-1H-imidazol-2-yl)benzamide] results in decreased expression of GLCCI1 mRNA (PMID 27188386)
- [NOG protein co-treated with trichostatin A co-treated with the compound co-treated with 4-(5-benzo(1,3)dioxol-5-yl-4-pyridin-2-yl-1H-imidazol-2-yl)benzamide] results in decreased expression of GLCCI1 mRNA (PMID 27188386)
- [NOG protein co-treated with Valproic Acid co-treated with the compound co-treated with 4-(5-benzo(1,3)dioxol-5-yl-4-pyridin-2-yl-1H-imidazol-2-yl)benzamide] results in decreased expression of GLCCI1 mRNA (PMID 27188386)
- [NOG protein co-treated with Phenylmercuric Acetate co-treated with the compound co-treated with 4-(5-benzo(1,3)dioxol-5-yl-4-pyridin-2-yl-1H-imidazol-2-yl)benzamide] results in decreased expression of GLDN mRNA (PMID 27188386)
- [NOG protein co-treated with methylmercuric chloride co-treated with the compound co-treated with 4-(5-benzo(1,3)dioxol-5-yl-4-pyridin-2-yl-1H-imidazol-2-yl)benzamide] results in increased expression of GLI2 mRNA (PMID 27188386)
- [NOG protein co-treated with trichostatin A co-treated with the compound co-treated with 4-(5-benzo(1,3)dioxol-5-yl-4-pyridin-2-yl-1H-imidazol-2-yl)benzamide] results in decreased expression of GLI2 mRNA (PMID 27188386)
- [NOG protein co-treated with Valproic Acid co-treated with the compound co-treated with 4-(5-benzo(1,3)dioxol-5-yl-4-pyridin-2-yl-1H-imidazol-2-yl)benzamide] results in decreased expression of GLI2 mRNA (PMID 27188386)
- [NOG protein co-treated with Phenylmercuric Acetate co-treated with the compound co-treated with 4-(5-benzo(1,3)dioxol-5-yl-4-pyridin-2-yl-1H-imidazol-2-yl)benzamide] results in decreased expression of GLI3 mRNA (PMID 27188386)
- [NOG protein co-treated with mercuric bromide co-treated with the compound co-treated with 4-(5-benzo(1,3)dioxol-5-yl-4-pyridin-2-yl-1H-imidazol-2-yl)benzamide] results in increased expression of GLIPR1 mRNA (PMID 27188386)
- [NOG protein co-treated with Phenylmercuric Acetate co-treated with the compound co-treated with 4-(5-benzo(1,3)dioxol-5-yl-4-pyridin-2-yl-1H-imidazol-2-yl)benzamide] results in increased expression of GLIPR1 mRNA (PMID 27188386)
- [NOG protein co-treated with Valproic Acid co-treated with the compound co-treated with 4-(5-benzo(1,3)dioxol-5-yl-4-pyridin-2-yl-1H-imidazol-2-yl)benzamide] results in increased expression of GLIPR1 mRNA (PMID 27188386)
- [NOG protein co-treated with Valproic Acid co-treated with the compound co-treated with 4-(5-benzo(1,3)dioxol-5-yl-4-pyridin-2-yl-1H-imidazol-2-yl)benzamide] results in increased expression of GLIPR2 mRNA (PMID 27188386)
- [NOG protein co-treated with trichostatin A co-treated with the compound co-treated with 4-(5-benzo(1,3)dioxol-5-yl-4-pyridin-2-yl-1H-imidazol-2-yl)benzamide] results in decreased expression of GLIS2 mRNA (PMID 27188386)
- [NOG protein co-treated with Valproic Acid co-treated with the compound co-treated with 4-(5-benzo(1,3)dioxol-5-yl-4-pyridin-2-yl-1H-imidazol-2-yl)benzamide] results in decreased expression of GLIS2 mRNA (PMID 27188386)
- [NOG protein co-treated with entinostat co-treated with the compound co-treated with 4-(5-benzo(1,3)dioxol-5-yl-4-pyridin-2-yl-1H-imidazol-2-yl)benzamide] results in decreased expression of GLIS3 mRNA (PMID 27188386)
- [NOG protein co-treated with mercuric bromide co-treated with the compound co-treated with 4-(5-benzo(1,3)dioxol-5-yl-4-pyridin-2-yl-1H-imidazol-2-yl)benzamide] results in decreased expression of GLIS3 mRNA (PMID 27188386)
- [NOG protein co-treated with Panobinostat co-treated with the compound co-treated with 4-(5-benzo(1,3)dioxol-5-yl-4-pyridin-2-yl-1H-imidazol-2-yl)benzamide] results in decreased expression of GLIS3 mRNA (PMID 27188386)
- [NOG protein co-treated with p-Chloromercuribenzoic Acid co-treated with the compound co-treated with 4-(5-benzo(1,3)dioxol-5-yl-4-pyridin-2-yl-1H-imidazol-2-yl)benzamide] results in decreased expression of GLIS3 mRNA (PMID 27188386)

Compound: dorsomorphin (MeSH C516138)
